Text mining of the figure suggests these Homo sapiens genes: LRP6, LRP5, CTNNB1, APC, BCL9

Caption: Wnt/β-catenin signal transduction pathway. Wnt binding to the FZD/LRP5/6 receptor complex leads to inhibition of GSK3 enzyme activity and the β-catenin destruction complex, which allows newly synthesized β-catenin to accumulate and translocate to the nucleus (orange arrows), where it binds with co-factors to form a transcriptionally active complex. Wnt signalling can be inhibited at the cell surface by various naturally occurring pathway inhibitors such as sFRPs and DKK, which bind to Wnt and LRP5/6 respectively. [secreted Frizzled Related Protein (sFRP); Frizzled (FZD); Dickkopf (DKK); Glycogen Synthase Kinase 3 (GSK3); Adenomatous Polyposis Coli (APC), Casein Kinase 1 (CK1)]
Paper: HBV-related hepatocarcinogenesis: the role of signalling pathways and innovative ex vivo research models. Joseph Torresi, et al. BMC Cancer. 2019;19:707. PMC6637598, F2
Pathway figure: Wnt/Beta-catenin signal transduction pathway
